CFAP100
Organism: Homo sapiens
Identifier: Q494V2
Protein name: Cilia- and flagella-associated protein 100

Regulation collected from pathway and interaction resources:
1. CSNK2A1+CSNK2B complex activates CFAP100 [SPIKE; PMID 12435747]
2. NOD1+RIPK2 complex activates CFAP100 [SPIKE; PMID 11706994]

Intercellular roles and location: intracellular